Subunit: BCL2
Organism: Homo sapiens

Complexes listed under this subunit:
1. BCL2 x2, BMF x2 [PDB; PDB:8iql]
2. APOE x2, BCL2 x2 [PDB; PDB:6iwb]
3. BCL2-CISD2 complex: BCL2, CISD2 [CORUM; PMID 20010695]
4. BAD:BCL-2 complex: BCL2, BAD [ComplexPortal; PMID 14634621, 14755292]
5. PUMA:BCL-2 complex: BCL2, BBC3 [ComplexPortal; PMID 25618543, 14634621, 14755292]
6. tBID-BCL2 complex: BCL2, BID [Compleat, ComplexPortal; PMID 14634621, 11583631, 14755292]
7. BIM-BCL2 complex: BCL2L11 x2, BCL2 x2 [Compleat, ComplexPortal, PDB, hu.MAP; PMID 25618543, 11583631, 14755292, 14634621; PDB:5agw, PDB:5agx]
8. BCL-2 dimer: BCL2 x2 [ComplexPortal, PDB; PMID 25618543, 14634621, 14755292; PDB:6o0o, PDB:4man, PDB:6o0l, PDB:2w3l, PDB:5jsn, PDB:4lvt, PDB:4aq3, PDB:7lhb]